Organism: Shigella flexneri

Member: Phosphatidylglycerol--prolipoprotein diacylglyceryl transferase, gene lgt (SF2838), UniProt P60960, EC 2.5.1.145
  L-cysteinyl-[prolipoprotein] + a 1,2-diacyl-sn-glycero-3-phospho-(1'-sn-glycerol) = an S-1,2-diacyl-sn-glyceryl-L-cysteinyl-[prolipoprotein] + sn-glycerol 1-phosphate + H(+) [RHEA:56712]
  Location: Cell inner membrane; Multi-pass membrane protein
  Evidence for the pathway: by sequence model

Pathway: lipoprotein biosynthesis (diacylglyceryl transfer) (protein modification) in Shigella flexneri.
